Enzyme: GDP-L-colitose synthase
EC 1.1.1.356
Class: Oxidoreductases > Acting on the CH-OH group of donors > With NAD+ or NADP+ as acceptor
Systematic name: GDP-beta-L-colitose:NAD(P)+ 4-oxidoreductase (5-epimerizing)
Also called: ColC

Reaction
* GDP-beta-L-colitose + NAD(P)+ = GDP-4-dehydro-3,6-dideoxy-alpha-D-mannose + NAD(P)H + H+

Reactions in KEGG
* GDP-beta-L-colitose + NAD+ <=> GDP-4-dehydro-3,6-dideoxy-alpha-D-mannose + NADH + H+ (R10420)
* GDP-beta-L-colitose + NADP+ <=> GDP-4-dehydro-3,6-dideoxy-alpha-D-mannose + NADPH + H+ (R10421)

Substrates
* GDP-beta-L-colitose; NAD+; NADP+

Products
* GDP-4-dehydro-3,6-dideoxy-alpha-D-mannose; NADH; NADPH; H+

Pathways
* O-Antigen nucleotide sugar biosynthesis (map00541)
* Metabolic pathways (map01100)

Comment
* The enzyme is involved in biosynthesis of L-colitose, a 3,6-dideoxyhexose found in the O-antigen of Gram-negative lipopolysaccharides, where it catalyses the reaction in the reverse direction. The enzyme also performs the NAD(P)H-dependent epimerisation at C-5 of the sugar. The enzyme from Yersinia pseudotuberculosis is Si-specific with respect to NAD(P)H [1].

Orthologs
* GDP-L-colitose synthase (colC, K21130)

History
* EC 1.1.1.356 created 2013

References
* Alam J et al. Biosynthesis of colitose: expression, purification, and mechanistic characterization of GDP-4-keto-6-deoxy-D-mannose-3-dehydrase (ColD) and GDP-L-colitose synthase (ColC). Biochemistry 43:16450-60 (2004) PMID:15610039
